Regulon: RER_29210 regulon
Species: Rhodococcus opacus B4
Database: RegPrecise 3
Biological process: Multidrug efflux
Regulator family: GntR/Others
Regulator locus tag: ROP_68690
Regulog: RER_29210 - Nocardiaceae
Regulator type: Transcription factor
Size: 2 genes in 1 operons
Method: comparative genomics reconstruction; positions are relative to the first gene's start codon

Regulated operons:
- RER_29210-SCO3813. Site: TTGTTTGCATAGAATGCAAACAT at -21 (score 5.2). Genes: RER_29210 (ROP_68690): Transcriptional regulator, GntR family; SCO3813 (ROP_68680): integral membrane protein.
